MNXR185437: reaction in the MetaNetX namespace

Reaction: acetyl-CoA + 3 malonyl-CoA + ACP = 3 CO2 + 4 CoA + H2O
Not balanced or not checked.
Compounds:
- acetyl-CoA (MNXM1104266; chebi:57288), C23H34N7O17P3S, charge -4, SMILES CC(=O)SCCNC(=O)CCNC(=O)[C@H](O)C(C)(C)COP(=O)([O-])OP(=O)([O-])OC[C@H]1O[C@@H](N2C=NC3=C2N=CN=C3N)[C@H](O)[C@@H]1OP(=O)([O-])[O-]
- malonyl-CoA (MNXM1106093; chebi:57384), C24H33N7O19P3S, charge -5, SMILES CC(C)(COP(=O)([O-])OP(=O)([O-])OC[C@H]1O[C@@H](N2C=NC3=C2N=CN=C3N)[C@H](O)[C@@H]1OP(=O)([O-])[O-])[C@@H](O)C(=O)NCCC(=O)NCCSC(=O)CC(=O)[O-]
- ACP (MNXM740696; seedM:cpd11493)
- CO2 (MNXM13; chebi:16526), CO2, charge 0, SMILES O=C=O
- CoA (MNXM727276; chebi:57287), C21H32N7O16P3S, charge -4, SMILES CC(C)(COP(=O)([O-])OP(=O)([O-])OC[C@H]1O[C@@H](N2C=NC3=C2N=CN=C3N)[C@H](O)[C@@H]1OP(=O)([O-])[O-])[C@@H](O)C(=O)NCCC(=O)NCCS
- H2O (WATER; mnx:WATER), H2O, charge 0, SMILES [H]O[H]

The same reaction in each source database:
- ModelSEED rxn43925: Acetyl-CoA + 3 H+ + 3 Malonyl-CoA + ACP = H2O + 4 CoA + 3 CO2
